MAGI2 (membrane associated guanylate kinase, WW and PDZ domain containing 2)
Homo sapiens, CollecTRI2

Regulator class: candidate transcription cofactor
Content: signed links from curated resources and from text mining of abstracts (ExTRI2); counts in brackets are statements of an increase or a decrease

Activated targets (7):
- AXIN1 (axin 1): ExTRI2; PMID 35260764
- AXIN2 (axin 2): ExTRI2 (2 up, 0 down); PMID 35260764
- DDN (dendrin): ExTRI2; PMID 25108225
- GRIA2 (glutamate ionotropic receptor AMPA type subunit 2): ExTRI2 (2 up, 0 down); PMID 22878254
- NPHS1 (NPHS1 adhesion molecule, nephrin): ExTRI2; PMID 25108225
- PTEN (phosphatase and tensin homolog): ExTRI2 (7 up, 1 down); PMID 10760291, 23754155, 32672418, 15579911, 33104021, 17880912, 31027732
- RABGEF1 (RAB guanine nucleotide exchange factor 1): ExTRI2; PMID 31171376

Repressed targets (10):
- PKM (pyruvate kinase M1/2): ExTRI2; PMID 18328444
- GSK3B (glycogen synthase kinase 3 beta): ExTRI2 (1 up, 1 down); PMID 35260764
- AKT1 (AKT serine/threonine kinase 1): ExTRI2 (0 up, 2 down); PMID 10760291, 11707428
- NLRP3 (NLR family pyrin domain containing 3): ExTRI2; PMID 35524333
- CD274 (CD274 molecule): ExTRI2 (1 up, 1 down); PMID 32672418
- TNF (tumor necrosis factor): ExTRI2; PMID 18068107
- NOX4 (NADPH oxidase 4): ExTRI2 (1 up, 2 down); PMID 35524333
- NLRP6 (NLR family pyrin domain containing 6): ExTRI2; PMID 35524333
- CLP1 (cleavage factor polyribonucleotide kinase subunit 1): ExTRI2; PMID 18328444
- VIPR1 (vasoactive intestinal peptide receptor 1): ExTRI2; PMID 19642226

Targets with no sign in the literature, given a positive sign by the database's default rules (3):
- NR3C2 (nuclear receptor subfamily 3 group C member 2): ExTRI2; PMID 9230220
- RACGAP1 (Rac GTPase activating protein 1): ExTRI2; PMID 31629962
- USH1G (USH1 protein network component sans): ExTRI2; PMID 3555727
